MNXR192985: [mycofactocin precursor peptide] peptidase

Reaction: 3-amino-5-[(4-hydroxyphenyl)methyl]-4,4-dimethyl-2-pyrrolidin-2-one (MNXM1115707) + a C-terminal [mycofactocin precursor peptide]-glycine (MNXM1134530) = a C-terminal [mycofactocin precursor peptide]-glycyl-3-amino-5-[(4-hydroxyphenyl)methyl]-4,4-dimethylpyrrolidin-2-one (MNXM1134518) + H2O (WATER)
Not balanced or not checked.
Compounds:
- 3-amino-5-[(4-hydroxyphenyl)methyl]-4,4-dimethyl-2-pyrrolidin-2-one (MNXM1115707; chebi:150863), C13H19N2O2, charge 1, SMILES CC1(C)C(CC2=CC=C(O)C=C2)NC(=O)C1[NH3+]
- a C-terminal [mycofactocin precursor peptide]-glycine (MNXM1134530; metacycM:Mycofactocin-C-Terminal-G), C2H3NO2*, charge -1, SMILES [*]NCC(=O)[O-]
- a C-terminal [mycofactocin precursor peptide]-glycyl-3-amino-5-[(4-hydroxyphenyl)methyl]-4,4-dimethylpyrrolidin-2-one (MNXM1134518; metacycM:MftA-GV-Tyramine-Crosslink), C15H20N3O3*, charge 0, SMILES [*]NCC(=O)NC1C(=O)NC(CC2=CC=C(O)C=C2)C1(C)C
- H2O (WATER; mnx:WATER), H2O, charge 0, SMILES [H]O[H]
EC numbers: 3.4.14.14 ([mycofactocin precursor peptide] peptidase)

The same reaction in each source database:
- MetaCyc RXN-21240: a C-terminal [mycofactocin precursor peptide]-glycyl-3-amino-5-[(4-hydroxyphenyl)methyl]-4,4-dimethylpyrrolidin-2-one + H2O => a C-terminal [mycofactocin precursor peptide]-glycine + 3-amino-5-[(4-hydroxyphenyl)methyl]-4,4-dimethyl-2-pyrrolidin-2-one
